Organism: Xylella fastidiosa (strain M23)

Sub-pathway: protoheme from protoporphyrin-IX
Step 1 of 1: Ferrochelatase, gene hemH (XfasM23_1664), UniProt B2I7H7, EC 4.98.1.1
  heme b + 2 H(+) = protoporphyrin IX + Fe(2+) [RHEA:22584]
  Location: Cytoplasm
  Function: Catalyzes the ferrous insertion into protoporphyrin IX.
  Evidence for the pathway: by sequence model

Pathway: protoheme biosynthesis (porphyrin-containing compound metabolism) in Xylella fastidiosa (strain M23).
